EC 3.4.22.56: caspase-3 (BRENDA) (part 9 of 13)
Reaction: strict requirement for an Asp residue at positions P1 and P4. It has a preferred cleavage sequence of Asp-Xaa-Xaa-Asp-/- with a hydrophobic amino-acid residue at P2 and a hydrophilic amino-acid residue at P3, although Val or Ala are also accepted at this position

IC50 (continued):
- 0.00004904 mM for 3-oxo-N-(3-phenylpropyl)-1,2-benzothiazole-2(3H)-carboxamide (at pH 7.5, temperature not specified in the publication); Homo sapiens [Wu 2014]
- 0.00004939 mM for 3-oxo-N-[2-(pyridin-2-yl)ethyl]-1,2-benzothiazole-2(3H)-carboxamide (at pH 7.5, temperature not specified in the publication); Homo sapiens [Wu 2014]
- 0.0000497 mM for 2-[3-(4-methoxyphenyl)propanoyl]-1,2-benzothiazol-3(2H)-one (at pH 7.5, temperature not specified in the publication); Homo sapiens [Li 2014]
- 0.0000555 mM for N-[3-(morpholin-4-yl)phenyl]-3-oxo-1,2-benzothiazole-2(3H)-carboxamide (at pH 7.5, temperature not specified in the publication); Homo sapiens [Wu 2014]
- 0.000056 mM for (S)-4-[5-[1-(2-methoxymethylpyrrolidinyl)sulfonyl]-2,3-dioxoindolin-1-yl]butyl 4-methyl-benzenesulfonate (37°C); Homo sapiens [Podichetty 2009]
- 0.00005685 mM for N-[4-(morpholin-4-yl)benzyl]-3-oxo-1,2-benzothiazole-2(3H)-carboxamide (at pH 7.5, temperature not specified in the publication); Homo sapiens [Wu 2014]
- 0.0000569 mM for 2-[3-(4-chlorophenyl)propanoyl]-1,2-benzothiazol-3(2H)-one (at pH 7.5, temperature not specified in the publication); Homo sapiens [Li 2014]
- 0.0000606 mM for N-[4-[(4-methylpiperazin-1-yl)sulfonyl]phenyl]-3-oxo-1,2-benzothiazole-2(3H)-carboxamide (at pH 7.5, temperature not specified in the publication); Homo sapiens [Wu 2014]
- 0.00006201 mM for N-[4-(4-methylpiperazin-1-yl)phenyl]-3-oxo-1,2-benzothiazole-2(3H)-carboxamide (at pH 7.5, temperature not specified in the publication); Homo sapiens [Wu 2014]
- 0.000066 mM for (S)-1-(11,11-difluoroundecyl)-5-[1-(2-methoxymethylpyrrolidinyl)sulfonyl]isatin (37°C); Homo sapiens [Podichetty 2009]
- 0.00007 mM for (S)-5-[1-[(2-tert-butoxycarbonyl)pyrrolidinyl]sulfonyl]isatin (IC50: 70 nM); Homo sapiens [Lee 2000]
- 0.00007 mM for 5-[[(2R)-2-(methoxymethyl)pyrrolidin-1-yl]sulfonyl]-1-[[1-(4-methoxyphenyl)-1H-1,2,3-triazol-5-yl]methyl]-1H-indole-2,3-dione (pH and temperature not specified in the publication); Homo sapiens [Jiang 2011]
- 0.000074 mM for baculovirus p35 (IC50 for membrane enzyme: 0.074 nM); Homo sapiens [Krebs 2000]
- 0.000074 mM for N-(3-methoxybenzyl)-3-oxo-1,2-benzothiazole-2(3H)-carboxamide (at pH 7.5 and 22°C); Homo sapiens [Liu 2013]
- 0.000076 mM for 3-oxo-N-phenyl-1,2-benzothiazole-2(3H)-carboxamide (at pH 7.5 and 22°C); Homo sapiens [Liu 2013]
- 0.000078 mM for (S)-1-(3-hydroxypropyl)-5-[1-(2-methoxymethylpyrrolidinyl)sulfonyl]isatin (37°C); Homo sapiens [Podichetty 2009]
- 0.00008055 mM for N-(furan-2-ylmethyl)-3-oxo-1,2-benzothiazole-2(3H)-carboxamide (at pH 7.5, temperature not specified in the publication); Homo sapiens [Wu 2014]
- 0.000082 mM for (S)-4-trifluoromethylbenzyl-5-[1-(2-methoxymethylpyrrolidinyl)sulfonyl]isatin (37°C); Homo sapiens [Podichetty 2009]
- 0.000083 mM for (S)-5-[1-(2-methoxymethylpyrrolidinyl)sulfonyl]-1-(3,4,4-trifluorobut-3-enyl)isatin (37°C); Homo sapiens [Podichetty 2009]
- 0.000085 mM for 3-oxo-N-(1-phenylethyl)-1,2-benzothiazole-2(3H)-carboxamide (at pH 7.5 and 22°C); Homo sapiens [Liu 2013]
- 0.000086 mM for N-benzyl-3-oxo-1,2-benzothiazole-2(3H)-carboxamide (at pH 7.5 and 22°C); Homo sapiens [Liu 2013]
- 0.0000877 mM for 2-[3-(3-fluorophenyl)propanoyl]-1,2-benzothiazol-3(2H)-one (at pH 7.5, temperature not specified in the publication); Homo sapiens [Li 2014]
- 0.000088 mM for N-(2-methoxybenzyl)-3-oxo-1,2-benzothiazole-2(3H)-carboxamide (at pH 7.5 and 22°C); Homo sapiens [Liu 2013]
- 0.00009 mM for (S)-1-(3-chloropropyl)-5-[1-(2-methoxymethylpyrrolidinyl)sulfonyl]isatin (37°C); Homo sapiens [Podichetty 2009]
- 0.000095 mM for 2-[3-(3-methylphenyl)propanoyl]-1,2-benzothiazol-3(2H)-one (at pH 7.5, temperature not specified in the publication); Homo sapiens [Li 2014]
- 0.00009792 mM for 3-oxo-N-[4-(piperidin-1-yl)phenyl]-1,2-benzothiazole-2(3H)-carboxamide (at pH 7.5, temperature not specified in the publication); Homo sapiens [Wu 2014]
- 0.000103 mM for 5-[[(2R)-2-(methoxymethyl)pyrrolidin-1-yl]sulfonyl]-1-[(1-phenyl-1H-1,2,3-triazol-5-yl)methyl]-1H-indole-2,3-dione (pH and temperature not specified in the publication); Homo sapiens [Jiang 2011]
- 0.0001063 mM for N-[4-(morpholin-4-yl)phenyl]-3-oxo-1,2-benzothiazole-2(3H)-carboxamide (at pH 7.5, temperature not specified in the publication); Homo sapiens [Li 2014]
- 0.0001084 mM for 2-(3-phenylpropanoyl)-1,2-benzothiazol-3(2H)-one (at pH 7.5, temperature not specified in the publication); Homo sapiens [Li 2014]
- 0.00011 mM for 3-[[(5-chloro-1H-indol-1-yl)acetyl]amino]-4-oxo-5-(2,3,5,6-tetrafluorophenoxy)pentanoic acid (at pH 7.4 and 30°C); Homo sapiens [Samiulla 2012]
- 0.0001116 mM for 2-[3-(4-fluorophenyl)propanoyl]-1,2-benzothiazol-3(2H)-one (at pH 7.5, temperature not specified in the publication); Homo sapiens [Li 2014]
- 0.000115 mM for N-(4-fluorobenzyl)-3-oxo-1,2-benzothiazole-2(3H)-carboxamide (at pH 7.5 and 22°C); Homo sapiens [Liu 2013]
- 0.000119 mM for 2-[3-(4-methylphenyl)propanoyl]-1,2-benzothiazol-3(2H)-one (at pH 7.5, temperature not specified in the publication); Homo sapiens [Li 2014]
- 0.00012 mM for (S)-5-[1-(2-methoxymethyl)pyrrolidinylsulfonyl]isatin (IC50: 120 nM); Homo sapiens [Lee 2000]
- 0.00012 mM for 5-[[(2S)-2-(methoxymethyl)pyrrolidin-1-yl]sulfonyl]-1H-indole-2,3-dione (pH and temperature not specified in the publication); Homo sapiens [Jiang 2011]
- 0.00012 mM for 6-[[(2S)-2-(methoxymethyl)pyrrolidin-1-yl]sulfonyl]-1H-indole-2,3-dione (37°C); Homo sapiens [Podichetty 2009]
- 0.00012 mM for M826 (IC50 for enzyme from cerebellar granule neuron: 0.00005 mM. IC50 for enzyme from cortical neuron: 0.00012 mM); Mus musculus [Han 2002]
- 0.0001266 mM for 2-[4-(thiophen-2-yl)butanoyl]-1,2-benzothiazol-3(2H)-one (at pH 7.5, temperature not specified in the publication); Homo sapiens [Li 2014]
- 0.0001297 mM for 2-[3-(2-fluorophenyl)propanoyl]-1,2-benzothiazol-3(2H)-one (at pH 7.5, temperature not specified in the publication); Homo sapiens [Li 2014]
- 0.0001357 mM for 2-[3-(2-methoxyphenyl)propanoyl]-1,2-benzothiazol-3(2H)-one (at pH 7.5, temperature not specified in the publication); Homo sapiens [Li 2014]
- 0.000136 mM for 1-[[1-(2,3-dihydro-1,4-benzodioxin-6-yl)-1H-1,2,3-triazol-5-yl]methyl]-5-[[(2R)-2-(methoxymethyl)pyrrolidin-1-yl]sulfonyl]-1H-indole-2,3-dione (pH and temperature not specified in the publication); Homo sapiens [Jiang 2011]
- 0.000136 mM for 1-[[1-(biphenyl-4-yl)-1H-1,2,3-triazol-5-yl]methyl]-5-[[(2R)-2-(methoxymethyl)pyrrolidin-1-yl]sulfonyl]-1H-indole-2,3-dione (pH and temperature not specified in the publication); Homo sapiens [Jiang 2011]
- 0.00014 mM for (S)-5-[1-[2-(phenylaminocarbonyl)pyrrolidinyl]sulfonyl]isatin (IC50: 140 nM); Homo sapiens [Lee 2000]
- 0.0001406 mM for 2-(biphenyl-4-ylacetyl)-1,2-benzothiazol-3(2H)-one (at pH 7.5, temperature not specified in the publication); Homo sapiens [Li 2014]
- 0.00017 mM for (S)-1-(carboxymethyl)-5-[1-[2-(phenoxymethyl)pyrrolidinyl]sulfonyl]isatin (IC50: 170 nM); Homo sapiens [Lee 2000]
- 0.00017 mM for (S)-5-[1-[(2-methoxycarbonyl)pyrrolidinyl]sulfonyl]isatin (IC50: 170 nM); Homo sapiens [Lee 2000]
- 0.00017 mM for 5-[1-(azetidinyl)sulfonyl]isatin (IC50: 170 nM); Homo sapiens [Lee 2000]
- 0.0001808 mM for N-[3-(4-methylpiperazin-1-yl)phenyl]-3-oxo-1,2-benzothiazole-2(3H)-carboxamide (at pH 7.5, temperature not specified in the publication); Homo sapiens [Wu 2014]
- 0.0001816 mM for 2-(4-phenylbutanoyl)-1,2-benzothiazol-3(2H)-one (at pH 7.5, temperature not specified in the publication); Homo sapiens [Li 2014]
- 0.000183 mM for (S)-1-ethyl-5-[1-(2-methoxymethylpyrrolidinyl)sulfonyl]isatin (37°C); Homo sapiens [Podichetty 2009]
- 0.0001857 mM for 2-[(2-fluorophenyl)acetyl]-1,2-benzothiazol-3(2H)-one (at pH 7.5, temperature not specified in the publication); Homo sapiens [Li 2014]
- 0.000187 mM for (S)-3-[5-[1-(2-methoxymethylpyrrolidinyl)sulfonyl]-2,3-dioxoindolin-1-yl]propanoic acid (37°C); Homo sapiens [Podichetty 2009]
- 0.000191 mM for (S)-4-fluorobenzyl-5-[1-(2-methoxymethylpyrrolidinyl)sulfonyl]isatin (37°C); Homo sapiens [Podichetty 2009]
- 0.0001999 mM for 2-[(2-methylphenyl)acetyl]-1,2-benzothiazol-3(2H)-one (at pH 7.5, temperature not specified in the publication); Homo sapiens [Li 2014]
- 0.000206 mM for N-(2-fluorobenzyl)-3-oxo-1,2-benzothiazole-2(3H)-carboxamide (at pH 7.5 and 22°C); Homo sapiens [Liu 2013]
- 0.000207 mM for 5-[[(2R)-2-(methoxymethyl)pyrrolidin-1-yl]sulfonyl]-1-[2-(1-phenyl-1H-1,2,3-triazol-5-yl)ethyl]-1H-indole-2,3-dione (pH and temperature not specified in the publication); Homo sapiens [Jiang 2011]
- 0.000213 mM for (S)-5-[1-(2-methoxymethylpyrrolidinyl)sulfonyl]-1-(4,4,4-trifluorobutyl)isatin (37°C); Homo sapiens [Podichetty 2009]
- 0.000213 mM for 5-[[(2R)-2-(methoxymethyl)pyrrolidin-1-yl]sulfonyl]-1-[[1-(4-nitrophenyl)-1H-1,2,3-triazol-5-yl]methyl]-1H-indole-2,3-dione (pH and temperature not specified in the publication); Homo sapiens [Jiang 2011]
- 0.0002143 mM for 2-[(4-methylphenyl)acetyl]-1,2-benzothiazol-3(2H)-one (at pH 7.5, temperature not specified in the publication); Homo sapiens [Li 2014]
- 0.0002151 mM for 2-[(4-chlorophenyl)acetyl]-1,2-benzothiazol-3(2H)-one (at pH 7.5, temperature not specified in the publication); Homo sapiens [Li 2014]
- 0.0002186 mM for 2-[(2-methoxyphenyl)acetyl]-1,2-benzothiazol-3(2H)-one (at pH 7.5, temperature not specified in the publication); Homo sapiens [Li 2014]
- 0.0002217 mM for 2-(1,3-dihydro-2-benzofuran-5-ylacetyl)-1,2-benzothiazol-3(2H)-one (at pH 7.5, temperature not specified in the publication); Homo sapiens [Li 2014]
- 0.00023 mM for (S)-3-[5-[1-(2-methoxymethylpyrrolidinyl)sulfonyl]-2,3-dioxoindolin-1-yl]propyl methanesulfonate (37°C); Homo sapiens [Podichetty 2009]
- 0.000241 mM for N-(3-fluorobenzyl)-3-oxo-1,2-benzothiazole-2(3H)-carboxamide (at pH 7.5 and 22°C); Homo sapiens [Liu 2013]
- 0.000243 mM for 5-[[(2R)-2-(methoxymethyl)pyrrolidin-1-yl]sulfonyl]-1-[2-(1-phenyl-1H-1,2,3-triazol-4-yl)ethyl]-1H-indole-2,3-dione (pH and temperature not specified in the publication); Homo sapiens [Jiang 2011]
- 0.000245 mM for 1-(3-oxo-1,2-benzothiazol-2(3H)-yl)-4-(thiophen-2-yl)butane-1,4-dione (at pH 7.5, temperature not specified in the publication); Homo sapiens [Li 2014]
- 0.0002646 mM for 2-(naphthalen-2-ylacetyl)-1,2-benzothiazol-3(2H)-one (at pH 7.5, temperature not specified in the publication); Homo sapiens [Li 2014]
- 0.0002659 mM for 2-[4-(4-methylphenyl)butanoyl]-1,2-benzothiazol-3(2H)-one (at pH 7.5, temperature not specified in the publication); Homo sapiens [Li 2014]
- 0.000267 mM for 5-[[(2R)-2-(methoxymethyl)pyrrolidin-1-yl]sulfonyl]-1-([1-[4-(trifluoromethyl)phenyl]-1H-1,2,3-triazol-5-yl]methyl)-1H-indole-2,3-dione (pH and temperature not specified in the publication); Homo sapiens [Jiang 2011]
- 0.0002697 mM for N-[2-(morpholin-4-yl)phenyl]-3-oxo-1,2-benzothiazole-2(3H)-carboxamide (at pH 7.5, temperature not specified in the publication); Homo sapiens [Wu 2014]
- 0.0002719 mM for 2-[(3-chlorophenyl)acetyl]-1,2-benzothiazol-3(2H)-one (at pH 7.5, temperature not specified in the publication); Homo sapiens [Li 2014]
- 0.0002921 mM for 2-(phenylacetyl)-1,2-benzothiazol-3(2H)-one (at pH 7.5, temperature not specified in the publication); Homo sapiens [Li 2014]
- 0.0003061 mM for 2-(5-phenylpentanoyl)-1,2-benzothiazol-3(2H)-one (at pH 7.5,temperature not specified in the publication); Homo sapiens [Li 2014]
- 0.0003263 mM for 2-[(4-hydroxyphenyl)acetyl]-1,2-benzothiazol-3(2H)-one (at pH 7.5, temperature not specified in the publication); Homo sapiens [Li 2014]
- 0.0003392 mM for 2-[(3-methylphenyl)acetyl]-1,2-benzothiazol-3(2H)-one (at pH 7.5, temperature not specified in the publication); Homo sapiens [Li 2014]
- 0.00035 mM for 3-[[(5-chloro-1H-indol-1-yl)acetyl]amino]-5-fluoro-4-oxopentanoic acid (at pH 7.4 and 30°C); Homo sapiens [Samiulla 2012]
- 0.000359 mM for (S)-5-[1-(2-methoxymethylpyrrolidinyl)sulfonyl]-1-(3,3,3-trifluoropropyl)isatin (37°C); Homo sapiens [Podichetty 2009]
- 0.0003897 mM for 2-[4-(4-methoxyphenyl)butanoyl]-1,2-benzothiazol-3(2H)-one (at pH 7.5, temperature not specified in the publication); Homo sapiens [Li 2014]
- 0.00041 mM for (S)-5-[1-[[2-(dimethylamino)carbonyl]pyrrolidinyl]sulfonyl]isatin (IC50: 410 nM); Homo sapiens [Lee 2000]
- 0.0004307 mM for N-(4-benzoylphenyl)-3-oxo-1,2-benzothiazole-2(3H)-carboxamide (at pH 7.5, temperature not specified in the publication); Homo sapiens [Wu 2014]
- 0.000438 mM for N-(3-fluorophenyl)-3-oxo-1,2-benzothiazole-2(3H)-carboxamide (at pH 7.5 and 22°C); Homo sapiens [Liu 2013]
- 0.0004657 mM for 2-(4-methylphenyl)-1,2-benzothiazol-3(2H)-one (at pH 7.5 and 22°C); Homo sapiens [Liu 2013]
- 0.0005 mM for (S)-1-(2-fluoroallyl)-5-[1-(2-methoxymethylpyrrolidinyl)sulfonyl]isatin (37°C); Homo sapiens [Podichetty 2009]
- 0.000501 mM for 2-(3-oxo-1,2-benzothiazol-2(3H)-yl)-N-[4-(pyridin-2-yl)phenyl]acetamide (at pH 7.5, temperature not specified in the publication); Homo sapiens [Wu 2014]
- 0.0005328 mM for 2-phenyl-1,2-benzothiazol-3(2H)-one (at pH 7.5 and 22°C); Homo sapiens [Liu 2013]
- 0.000548 mM for 2-[(3-methoxyphenyl)acetyl]-1,2-benzothiazol-3(2H)-one (at pH 7.5, temperature not specified in the publication); Homo sapiens [Li 2014]
- 0.00058 mM for 3-[[(5-bromo-1H-indol-1-yl)acetyl]amino]-5-fluoro-4-oxopentanoic acid (at pH 7.4 and 30°C); Homo sapiens [Samiulla 2012]
- 0.000593 mM for N-(4-fluorophenyl)-3-oxo-1,2-benzothiazole-2(3H)-carboxamide (at pH 7.5 and 22°C); Homo sapiens [Liu 2013]
- 0.0006543 mM for 2-[(3,4-dichlorophenyl)acetyl]-1,2-benzothiazol-3(2H)-one (at pH 7.5, temperature not specified in the publication); Homo sapiens [Li 2014]
- 0.00066 mM for (3S)-3-([[2-(3-carboxypropyl)-1,3-dioxo-8-(2-phenylethyl)-2,3,5,8-tetrahydro-1H-[1,2,4]triazolo[1,2-a]pyridazin-5-yl]carbonyl]amino)-5-[(2,6-dichlorobenzoyl)oxy]-4-oxopentanoic acid (pH 7.5, 25°C); Homo sapiens [Wang 2010a]
- 0.000729 mM for 2-(3-oxo-1,2-benzothiazol-2(3H)-yl)-N-[4-(1H-pyrrol-1-yl)phenyl]acetamide (at pH 7.5, temperature not specified in the publication); Homo sapiens [Wu 2014]
- 0.0007834 mM for N-[4-(morpholin-4-ylsulfonyl)phenyl]-3-oxo-1,2-benzothiazole-2(3H)-carboxamide (at pH 7.5, temperature not specified in the publication); Homo sapiens [Wu 2014]
- 0.00082 mM for 3-[[(2-methyl-1H-indol-1-yl)acetyl]amino]-4-oxo-5-(2,3,5,6-tetrafluorophenoxy)pentanoic acid (at pH 7.4 and 30°C); Homo sapiens [Samiulla 2012]
- 0.00084 mM for 3-[[(5-fluoro-1H-indol-1-yl)acetyl]amino]-4-oxo-5-(2,3,5,6-tetrafluorophenoxy)pentanoic acid (at pH 7.4 and 30°C); Homo sapiens [Samiulla 2012]
- 0.000988 mM for 3-[[(5-bromo-1H-indol-1-yl)acetyl]amino]-4-oxo-5-(2,3,5,6-tetrafluorophenoxy)pentanoic acid (at pH 7.4 and 30°C); Homo sapiens [Samiulla 2012]
- 0.001 mM for 1-methyl-5-nitro-1H-indole-2,3-dione (pH and temperature not specified in the publication); Homo sapiens [Jiang 2011]
- 0.00111 mM for 3-[[(5-methoxy-1H-indol-1-yl)acetyl]amino]-4-oxo-5-(2,3,5,6-tetrafluorophenoxy)pentanoic acid (at pH 7.4 and 30°C); Homo sapiens [Samiulla 2012]
- 0.00112 mM for 5-fluoro-3-[[(5-fluoro-1H-indol-1-yl)acetyl]amino]-4-oxopentanoic acid (at pH 7.4 and 30°C); Homo sapiens [Samiulla 2012]
- 0.001167 mM for N-(3-methoxyphenyl)-3-oxo-1,2-benzothiazole-2(3H)-carboxamide (at pH 7.5 and 22°C); Homo sapiens [Liu 2013]
- 0.001196 mM for 2-[(4-fluorophenyl)acetyl]-1,2-benzothiazol-3(2H)-one (at pH 7.5, temperature not specified in the publication); Homo sapiens [Li 2014]
- 0.0012 mM for 3-[[(5-bromo-1H-indol-1-yl)acetyl]amino]-5-(2,6-difluorophenoxy)-4-oxopentanoic acid (at pH 7.4 and 30°C); Homo sapiens [Samiulla 2012]
- 0.0012 mM for Ac-IEPD-CHO; Homo sapiens [Fang 2009]
- 0.00123 mM for 5-fluoro-3-[[(2-methyl-1H-indol-1-yl)acetyl]amino]-4-oxopentanoic acid (at pH 7.4 and 30°C); Homo sapiens [Samiulla 2012]
- 0.00129 mM for 5-fluoro-3-[[(5-methoxy-1H-indol-1-yl)acetyl]amino]-4-oxopentanoic acid (at pH 7.4 and 30°C); Homo sapiens [Samiulla 2012]
- 0.001344 mM for 2-[(4-methoxyphenyl)acetyl]-1,2-benzothiazol-3(2H)-one (at pH 7.5, temperature not specified in the publication); Homo sapiens [Li 2014]
- 0.00184 mM for (S)-1-(2-fluoroethyl)-5-[1-(2-methoxymethylpyrrolidinyl)sulfonyl]isatin (37°C); Homo sapiens [Podichetty 2009]
- 0.0019 mM for 5-[1-(hexamethyleneimino)sulfonyl]isatin (IC50: 0.0019 mM); Homo sapiens [Lee 2000]
- 0.0019 mM for Ac-WEHD-CHO; Homo sapiens [Fang 2009]
- 0.001926 mM for 2-[(2-chlorophenyl)acetyl]-1,2-benzothiazol-3(2H)-one (at pH 7.5, temperature not specified in the publication); Homo sapiens [Li 2014]
- 0.00203 mM for (3S)-5-[(2,6-dichlorobenzoyl)oxy]-3-[([1,3-dioxo-2-[2-(1H-tetrazol-5-yl)ethyl]-2,3,5,7,8,9,10,10a-octahydro-1H-[1,2,4]triazolo[1,2-a]cinnolin-5-yl]carbonyl)amino]-4-oxopentanoic acid (pH 7.5, 25°C); Homo sapiens [Wang 2010a]
- 0.0022 mM for 5-[1-(piperidinyl)sulfonyl]isatin (IC50: 0.0022 mM); Homo sapiens [Lee 2000]
- 0.0025 mM for 5-(2,6-difluorophenoxy)-3-[[(2-methyl-1H-indol-1-yl)acetyl]amino]-4-oxopentanoic acid (at pH 7.4 and 30°C); Homo sapiens [Samiulla 2012]
- 0.0028 mM for 5-[1-(pyrrolidinyl)sulfonyl]isatin (IC50: 0.0028 mM); Homo sapiens [Lee 2000]
- 0.003071 mM for N-(4-bromophenyl)-3-oxo-1,2-benzothiazole-2(3H)-carboxamide (at pH 7.5 and 22°C); Homo sapiens [Liu 2013]
- 0.00347 mM for (3S)-5-fluoro-3-([[(4-fluorophenyl)amino](oxo)acetyl]amino)-4-oxopentanoic acid (at pH 7.4 and 30°C); Homo sapiens [Samiulla 2012]
- 0.004167 mM for N-(2-methoxyphenyl)-3-oxo-1,2-benzothiazole-2(3H)-carboxamide (at pH 7.5 and 22°C); Homo sapiens [Liu 2013]
- 0.00505 mM for (3S)-3-([[2-(3-carboxypropyl)-8-(2-[[(4-chlorophenyl)acetyl]amino]ethyl)-1,3-dioxo-2,3,5,8-tetrahydro-1H-[1,2,4]triazolo[1,2-a]pyridazin-5-yl]carbonyl]amino)-5-[(2,6-dichlorobenzoyl)oxy]-4-oxopentanoic acid (pH 7.5, 25°C); Homo sapiens [Wang 2010a]
- 0.00512 mM for (S)-1-(3-fluoropropyl)-5-[1-(2-methoxymethylpyrrolidinyl)sulfonyl]isatin (37°C); Homo sapiens [Podichetty 2009]
- 0.00524 mM for (3S)-3-([[2-(3-carboxypropyl)-1,3-dioxo-8-[2-[(thiophen-2-ylacetyl)amino]ethyl]-2,3,5,8-tetrahydro-1H-[1,2,4]triazolo[1,2-a]pyridazin-5-yl]carbonyl]amino)-5-[(2,6-dichlorobenzoyl)oxy]-4-oxopentanoic acid (pH 7.5, 25°C); Homo sapiens [Wang 2010a]
- 0.0055 mM for (R)-5-[1-[2-(anilinomethyl)pyrrolidinyl]sulfonyl]isatin (IC50: 0.0055 mM); Homo sapiens [Lee 2000]
- 0.0068 mM for (S)-3,3-difluoro-1-(3-fluoropropyl)-5-[1-(2-methoxymethylpyrrolidinyl)sulfonyl]indolin-2-one (37°C); Homo sapiens [Podichetty 2009]
- 0.00681 mM for (3S)-3-([[2-(3-carboxypropyl)-1,3-dioxo-8-(pyridin-3-yl)-2,3,5,8-tetrahydro-1H-[1,2,4]triazolo[1,2-a]pyridazin-5-yl]carbonyl]amino)-5-[(2,6-dichlorobenzoyl)oxy]-4-oxopentanoic acid (pH 7.5, 25°C); Homo sapiens [Wang 2010a]
- 0.00754 mM for (3S)-3-([[2-[2-[(cyclohexylcarbonyl)amino]ethyl]-7-(cyclohexylmethyl)-1,3-dioxo-2,3,5,8-tetrahydro-1H-[1,2,4]triazolo[1,2-a]pyridazin-5-yl]carbonyl]amino)-5-[(2,6-dichlorobenzoyl)oxy]-4-oxopentanoic acid (pH 7.5, 25°C); Homo sapiens [Wang 2010a]
- 0.008093 mM for N-(2-bromophenyl)-3-oxo-1,2-benzothiazole-2(3H)-carboxamide (at pH 7.5 and 22°C); Homo sapiens [Liu 2013]
- 0.0084 mM for (3S)-5-(2,6-difluorophenoxy)-3-([[(2-methoxyphenyl)amino](oxo)acetyl]amino)-4-oxopentanoic acid (at pH 7.4 and 30°C); Homo sapiens [Samiulla 2012]
- 0.008985 mM for 2-[(3-fluorophenyl)acetyl]-1,2-benzothiazol-3(2H)-one (at pH 7.5, temperature not specified in the publication); Homo sapiens [Li 2014]
- 0.00913 mM for 4-[5-([(3S)-1-[(2,6-dichlorobenzoyl)oxy]-2,5-dioxohexan-3-yl]carbamoyl)-1,3-dioxo-8-(thiophen-2-yl)-5,8-dihydro-1H-[1,2,4]triazolo[1,2-a]pyridazin-2(3H)-yl]butanoic acid (pH 7.5, 25°C); Homo sapiens [Wang 2010a]
- 0.00943 mM for (S)-1-[3-[3-(2-fluoroethoxy)propoxy]propyl]-5-[1-(2-methoxymethylpyrrolidinyl)-sulfonyl]isatin (37°C); Homo sapiens [Podichetty 2009]
- 0.009628 mM for N-(3-bromophenyl)-3-oxo-1,2-benzothiazole-2(3H)-carboxamide (at pH 7.5 and 22°C); Homo sapiens [Liu 2013]
- 0.00967 mM for (3S)-5-(2,6-difluorophenoxy)-3-([[(4-methylphenyl)amino](oxo)acetyl]amino)-4-oxopentanoic acid (at pH 7.4 and 30°C); Homo sapiens [Samiulla 2012]
- 0.009823 mM for N-(2-nitrophenyl)-3-oxo-1,2-benzothiazole-2(3H)-carboxamide (at pH 7.5 and 22°C); Homo sapiens [Liu 2013]
- 0.01 mM for Ac-DW3-KE (at pH 7.4 and 22°C); Homo sapiens [Vickers 2013]
- 0.01 mM for Ac-YVAD-CHO; Homo sapiens [Fang 2009]
- 0.0102 mM for myricetin (pH 7.4, 37°C); Rattus norvegicus [Shimmyo 2008]
- 0.01071 mM for N-(4-methoxyphenyl)-3-oxo-1,2-benzothiazole-2(3H)-carboxamide (at pH 7.5 and 22°C); Homo sapiens [Liu 2013]
- 0.0108 mM for 2-benzyl-1,2-benzothiazol-3(2H)-one (at pH 7.5 and 22°C); Homo sapiens [Liu 2013]
- 0.01209 mM for 2-(4-methoxybenzyl)-1,2-benzothiazol-3(2H)-one (at pH 7.5 and 22°C); Homo sapiens [Liu 2013]
- 0.0134 mM for (3S)-3-[[(2-[4-carboxy-2-[(phenylacetyl)amino]butyl]-1,3-dioxo-2,3,5,7,8,9,10,10a-octahydro-1H-[1,2,4]triazolo[1,2-a]cinnolin-5-yl)carbonyl]amino]-5-[(2,6-dichlorobenzoyl)oxy]-4-oxopentanoic acid (pH 7.5, 25°C); Homo sapiens [Wang 2010a]
- 0.01356 mM for N-[2-(4-methylpiperazin-1-yl)phenyl]-3-oxo-1,2-benzothiazole-2(3H)-carboxamide (at pH 7.5, temperature not specified in the publication); Homo sapiens [Wu 2014]
- 0.0136 mM for CS4566; Homo sapiens [Sakai 2008]
- 0.01364 mM for 2-(4-fluorobenzyl)-1,2-benzothiazol-3(2H)-one (at pH 7.5 and 22°C); Homo sapiens [Liu 2013]
- 0.0142 mM for (3S)-3-([[(4-fluorophenyl)amino](oxo)acetyl]amino)-4-oxopentanoic acid (at pH 7.4 and 30°C); Homo sapiens [Samiulla 2012]
- 0.01627 mM for N-(2-fluorophenyl)-3-oxo-1,2-benzothiazole-2(3H)-carboxamide (at pH 7.5 and 22°C); Homo sapiens [Liu 2013]
- 0.0172 mM for (3S)-3-([[2-[2-[(1H-benzimidazol-6-ylcarbonyl)amino]ethyl]-7-(cyclohexylmethyl)-1,3-dioxo-2,3,5,8-tetrahydro-1H-[1,2,4]triazolo[1,2-a]pyridazin-5-yl]carbonyl]amino)-5-[(2,6-dichlorobenzoyl)oxy]-4-oxopentanoic acid (pH 7.5, 25°C); Homo sapiens [Wang 2010a]
- 0.018 mM for (R)-5-[1-(2-methoxymethyl)pyrrolidinylsulfonyl]isatin (IC50: 0.018 mM); Homo sapiens [Lee 2000]
- 0.01855 mM for 2-(2-phenylethyl)-1,2-benzothiazol-3(2H)-one (at pH 7.5 and 22°C); Homo sapiens [Liu 2013]
- 0.0208 mM for 3-[[(5-chloro-1H-indol-1-yl)acetyl]amino]-5-(2,6-difluorophenoxy)-4-oxopentanoic acid (at pH 7.4 and 30°C); Homo sapiens [Samiulla 2012]
- 0.02205 mM for N-[4-chloro-3-(trifluoromethyl)phenyl]-3-oxo-1,2-benzothiazole-2(3H)-carboxamide (at pH 7.5 and 22°C); Homo sapiens [Liu 2013]
- 0.02272 mM for 2-(prop-2-en-1-yl)-1,2-benzothiazol-3(2H)-one (at pH 7.5 and 22°C); Homo sapiens [Liu 2013]
- 0.02508 mM for N-[(3-fluorophenyl)methyl]-N-methyl-2,3-dioxo-2,3-dihydro-1H-indole-5-sulfonamide (37°C, pH 7.6); Homo sapiens [Tavari 2016]
- 0.0252 mM for (3S)-5-(2,6-difluorophenoxy)-3-([[(3-methylphenyl)amino](oxo)acetyl]amino)-4-oxopentanoic acid (at pH 7.4 and 30°C); Homo sapiens [Samiulla 2012]
- 0.0257 mM for 5-(2,6-difluorophenoxy)-3-[[(5-fluoro-1H-indol-1-yl)acetyl]amino]-4-oxopentanoic acid (at pH 7.4 and 30°C); Homo sapiens [Samiulla 2012]
- 0.02926 mM for N-[(4-fluorophenyl)methyl]-N-methyl-2,3-dioxo-2,3-dihydro-1H-indole-5-sulfonamide (37°C, pH 7.4); Homo sapiens [Tavari 2016]
- 0.032 mM for 3-hydroxyl-anthranilamide (pH 7.5, 35°C); Rattus norvegicus [Chen 2011]
- 0.0322 mM for 2-(thiophen-2-ylacetyl)-1,2-benzothiazol-3(2H)-one (at pH 7.5, temperature not specified in the publication); Homo sapiens [Li 2014]
- 0.036 mM for 8-hydroxyl-2,4-dioxoquinazoline (pH 7.5, 35°C); Rattus norvegicus [Chen 2011]
- 0.04 mM for N-benzyloxycarbonyl-Val-Ala-Asp(O-Me) fluoromethyl ketone (pH 7.4, 37°C); Homo sapiens [Tavari 2016]
- 0.04239 mM for 2-methyl-1,2-benzothiazol-3(2H)-one (at pH 7.5 and 22°C); Homo sapiens [Liu 2013]
- 0.04474 mM for N-[(2-fluorophenyl)methyl]-N-methyl-2,3-dioxo-1-(prop-2-yn-1-yl)-2,3-dihydro-1H-indole-5-sulfonamide (37°C, pH 7.4); Homo sapiens [Tavari 2016]
- 0.04674 mM for 1,2-benzisothiazol-3-one (at pH 7.5 and 22°C); Homo sapiens [Liu 2013]
- 0.04674 mM for N-(5-methylpyridin-2-yl)-3-oxo-1,2-benzothiazole-2(3H)-carboxamide (at pH 7.5, temperature not specified in the publication); Homo sapiens [Wu 2014]
- 0.0471 mM for 5-(2,6-difluorophenoxy)-3-[[(5-methoxy-1H-indol-1-yl)acetyl]amino]-4-oxopentanoic acid (at pH 7.4 and 30°C); Homo sapiens [Samiulla 2012]
- 0.05149 mM for N-[(3-fluorophenyl)methyl]-N-methyl-2,3-dioxo-1-(prop-2-yn-1-yl)-2,3-dihydro-1H-indole-5-sulfonamide (37°C, pH 7.4); Homo sapiens [Tavari 2016]
- 0.0609 mM for (S)-1-[3-(3-hydroxypropoxy)propyl]-5-[1-(2-methoxymethylpyrrolidinyl)sulfonyl]isatin (37°C); Homo sapiens [Podichetty 2009]
- 0.06096 mM for N-[(2-fluorophenyl)methyl]-N-methyl-2,3-dioxo-2,3-dihydro-1H-indole-5-sulfonamide (37°C, pH 7.4); Homo sapiens [Tavari 2016]
- 0.0757 mM for N-acetyl-DEVD-CHO (at pH 7.5, temperature not specified in the publication); Homo sapiens [Li 2014]
- 0.09124 mM for 2-ethyl-1,2-benzothiazol-3(2H)-one (at pH 7.5 and 22°C); Homo sapiens [Liu 2013]
- 0.1 mM for (S)-1-[3-(3-fluoropropoxy)propyl]-5-[1-(2-methoxymethylpyrrolidinyl)sulfonyl]isatin (above, 37°C); Homo sapiens [Podichetty 2009]
- 0.1 mM for (S)-3,3-difluoro-1-propyl-5-[1-(2-methoxymethylpyrrolidinyl)sulfonyl]indolin-2-one (above, 37°C); Homo sapiens [Podichetty 2009]
- 0.1 mM for (S)-3-[3-[5-(1-(2-methoxymethylpyrrolidinyl)sulfonyl)-2,3-dioxoindolin-1-yl]propoxy]-propyl methanesulfonate (above, 37°C); Homo sapiens [Podichetty 2009]
- 0.1 mM for N-(4-iodophenyl)-3-oxo-1,2-benzothiazole-2(3H)-carboxamide (IC50 above 0.1 mM, at pH 7.5 and 22°C); Homo sapiens [Liu 2013]

KM:
- stopped-flow and steady-state kinetic kinetics; Homo sapiens [Wang 2010a]
- 0.0002 mM for N-(5(6)-carboxyfluoresceinyl)-6-aminohexanoyl-Asp-Leu-Pro-Asp-6-aminohexanoyl-N6-[methyl red]-Lys-[N-(6-aminohexyl)-Gly]8-N2-(6-aminohexyl)-Gly-NH2 (pH and temperature not specified in the publication); Homo sapiens [Perez-Lopez 2016]
- 0.0002 mM for N-(5(6)-carboxyfluoresceinyl)-6-aminohexanoyl-Asp-Val-Pro-Asp-6-aminohexanoyl-N6-[methyl red]-Lys-[N-(6-aminohexyl)-Gly]8-N2-(6-aminohexyl)-Gly-NH2 (pH and temperature not specified in the publication); Homo sapiens [Perez-Lopez 2016]
- 0.0003 mM for N-(5(6)-carboxyfluoresceinyl)-6-aminohexanoyl-Asp-Gly-Val-Asp-6-aminohexanoyl-N6-[methyl red]-Lys-[N-(6-aminohexyl)-Gly]8-N2-(6-aminohexyl)-Gly-NH2 (pH and temperature not specified in the publication); Homo sapiens [Perez-Lopez 2016]
- 0.0004 mM for N-(5(6)-carboxyfluoresceinyl)-6-aminohexanoyl-Asp-Ala-Pro-Asp-6-aminohexanoyl-N6-[methyl red]-Lys-[N-(6-aminohexyl)-Gly]8-N2-(6-aminohexyl)-Gly-NH2 (pH and temperature not specified in the publication); Homo sapiens [Perez-Lopez 2016]
- 0.0004 mM for N-(5(6)-carboxyfluoresceinyl)-6-aminohexanoyl-Asp-Asn-Val-Asp-6-aminohexanoyl-N6-[methyl red]-Lys-[N-(6-aminohexyl)-Gly]8-N2-(6-aminohexyl)-Gly-NH2 (pH and temperature not specified in the publication); Homo sapiens [Perez-Lopez 2016]
- 0.0006 mM for N-(5(6)-carboxyfluoresceinyl)-6-aminohexanoyl-Asp-Glu-Val-Asp-6-aminohexanoyl-N6-[methyl red]-Lys-[N-(6-aminohexyl)-Gly]8-N2-(6-aminohexyl)-Gly-NH2 (pH and temperature not specified in the publication); Homo sapiens [Perez-Lopez 2016]
- 0.0006 mM for N-(5(6)-carboxyfluoresceinyl)-6-aminohexanoyl-Asp-Gly-Pro-Asp-6-aminohexanoyl-N6-[methyl red]-Lys-[N-(6-aminohexyl)-Gly]8-N2-(6-aminohexyl)-Gly-NH2 (pH and temperature not specified in the publication); Homo sapiens [Perez-Lopez 2016]
- 0.00073 mM for DEVD-FQ (pH and temperature not specified in the publication); Homo sapiens [Samiulla 2012]
- 0.00077 mM for DW3-FQ (pH and temperature not specified in the publication); Homo sapiens [Samiulla 2012]
- 0.0008 mM for N-(5(6)-carboxyfluoresceinyl)-6-aminohexanoyl-Asp-Asn-Pro-Asp-6-aminohexanoyl-N6-[methyl red]-Lys-[N-(6-aminohexyl)-Gly]8-N2-(6-aminohexyl)-Gly-NH2 (pH and temperature not specified in the publication); Homo sapiens [Perez-Lopez 2016]
- 0.0008 mM for N-(5(6)-carboxyfluoresceinyl)-6-aminohexanoyl-Asp-Leu-Val-Asp-6-aminohexanoyl-N6-[methyl red]-Lys-[N-(6-aminohexyl)-Gly]8-N2-(6-aminohexyl)-Gly-NH2 (pH and temperature not specified in the publication); Homo sapiens [Perez-Lopez 2016]
- 0.0015 mM for N-(5(6)-carboxyfluoresceinyl)-6-aminohexanoyl-Asp-Ala-Val-Asp-6-aminohexanoyl-N6-[methyl red]-Lys-[N-(6-aminohexyl)-Gly]8-N2-(6-aminohexyl)-Gly-NH2 (pH and temperature not specified in the publication); Homo sapiens [Perez-Lopez 2016]
- 0.0016 mM for 5'-tetramethylrhodamine-5(6)-carboxamide-DEVD-cyanine 5 (pH and temperature not specified in the publication); Homo sapiens [Lee 2014]
- 0.0018 mM for N-(5(6)-carboxyfluoresceinyl)-6-aminohexanoyl-Asp-Val-Val-Asp-6-aminohexanoyl-N6-[methyl red]-Lys-[N-(6-aminohexyl)-Gly]8-N2-(6-aminohexyl)-Gly-NH2 (pH and temperature not specified in the publication); Homo sapiens [Perez-Lopez 2016]
- 0.002 mM for benzoyl-L-Asp-L-Glu-L-Val-L-Asp-7-amido-4-methylcoumarin (mutant DELTA176-181, pH 4.75, 37°C); Homo sapiens [Ganesan 2006a]
- 0.0023 mM for DEVD-NucView488; Homo sapiens [Cen 2008]
- 0.0048 mM for acetyl-L-Asp-L-Glu-L-Val-L-Asp-7-amido-4-methylcoumarin (mutant DELTA176-181, pH 4.75, 37°C); Homo sapiens [Ganesan 2006a]
- 0.005 mM for acetyl-DEVD-7-amido-4-methylcoumarin (pH 7.0); Homo sapiens [Garcia-Calvo 1999]
- 0.0069 mM for benzoyl-L-Asp-L-Glu-L-Val-L-Asp-7-amido-4-methylcoumarin (mutant DELTA176-181, pH 7.2, 37°C); Homo sapiens [Ganesan 2006a]
- 0.008 mM for benzoyl-L-Asp-L-Glu-L-Val-L-Asp-7-amido-4-methylcoumarin (wild-type, pH 4.75, 37°C); Homo sapiens [Ganesan 2006a]
- 0.0086 mM for acetyl-DEVD-7-amido-4-methylcoumarin (pH 7.5); Homo sapiens [Mittl 1997]
- 0.0088 mM for acetyl-L-Asp-L-Glu-L-Val-L-Asp-7-amido-4-methylcoumarin (mutant DELTA176-181, pH 7.2, 37°C); Homo sapiens [Ganesan 2006a]
- 0.0097 mM for benzoyl-L-Asp-L-Glu-L-Val-L-Asp-7-amido-4-methylcoumarin (wild-type, pH 7.2, 37°C); Homo sapiens [Ganesan 2006a]
- 0.01 mM for acetyl-DEVD-7-amido-4-methylcoumarin (pH 7.0); Homo sapiens [Garcia-Calvo 1999]
- 0.011 mM for acetyl-DEVD-4-nitroanilide (pH 7.5, 30°C); Homo sapiens [Talanian 1997]
- 0.0122 mM for acetyl-L-Asp-L-Glu-L-Val-L-Asp-7-amido-4-methylcoumarin (wild-type, pH 4.75, 37°C); Homo sapiens [Ganesan 2006a]
- 0.013 mM for benzoyl-L-Asp-L-Glu-L-Val-L-Asp-7-amido-4-methylcoumarin (mutant D179A, pH 4.75, 37°C); Homo sapiens [Ganesan 2006a]
- 0.0138 mM for acetyl-L-Asp-L-Glu-L-Val-L-Asp-7-amido-4-methylcoumarin (wild-type, pH 7.2, 37°C); Homo sapiens [Ganesan 2006a]
- 0.0139 mM for acetyl-DEVD-7-amido-4-methylcoumarin (enzyme purified from THP.1 cells); Homo sapiens [Schlegel 1996]
- 0.0144 mM for acetyl-DEVD-7-amido-4-methylcoumarin (partially purified enzyme from Jurkat T cells); Homo sapiens [Schlegel 1996]
- 0.015 mM for acetyl-DEVD-7-amido-4-methylcoumarin (pH 7.0, absence of EDTA); Homo sapiens [Sliskovic 2006]
- 0.0163 mM for acetyl-L-Asp-L-Glu-L-Val-L-Asp-7-amido-4-methylcoumarin (mutant D179A, pH 4.75, 37°C); Homo sapiens [Ganesan 2006a]
- 0.02 mM for acetyl-DEVD-7-amido-4-methylcoumarin (pH 7.0, presence of EDTA); Homo sapiens [Sliskovic 2006]
- 0.0255 mM for benzoyl-L-Asp-L-Glu-L-Val-L-Asp-7-amido-4-methylcoumarin (mutant D179A, pH 7.2, 37°C); Homo sapiens [Ganesan 2006a]
- 0.0335 mM for acetyl-L-Asp-L-Glu-L-Val-L-Asp-7-amido-4-methylcoumarin (mutant D179A, pH 7.2, 37°C); Homo sapiens [Ganesan 2006a]
- 0.0337 mM for Ac-DEVD-4-methylcoumarin 7-amide (pH 7.5, 25°C); Homo sapiens [Wang 2010a]
- 0.044 mM for acetyl-DQMD-4-nitroanilide (pH 7.5, 30°C); Homo sapiens [Talanian 1997]
- 0.0625 mM for DEVD-4-nitroanilide; Homo sapiens [Fang 2009]
- 0.067 mM for acetyl-L-Asp-L-Glu-L-Val-L-Asp-4-nitroanilide (pH 7.5, 22°C); Homo sapiens [Fang 2006]
- 0.067 mM for acetyl-VDVAD-4-nitroanilide (pH 7.5, 30°C); Homo sapiens [Talanian 1997]
- 0.147 mM for acetyl-L-Leu-L-Asp-L-Val-L-Ala-L-Asp-4-nitroanilide (pH 7.5, 22°C); Homo sapiens [Fang 2006]
- 0.164 mM for acetyl-L-Val-L-Asp-L-Val-L-Ala-L-Asp-4-nitroanilide (pH 7.5, 22°C); Homo sapiens [Fang 2006]
- 0.2 mM for acetyl-VDQMDGW-amide (pH 7.5, 30°C); Homo sapiens [Talanian 1997]
- 0.222 mM for acetyl-L-Asp-L-Val-L-Ala-L-Asp-4-nitroanilide (pH 7.5, 22°C); Homo sapiens [Fang 2006]

References:
[Garcia-Calvo 1999] Garcia-Calvo, M.; Peterson, E.P.; Rasper, D.M.; Vaillancourt, J.P.; Zamboni, R.; Nicholson, D.W.; Thornberry, N.A. Purification and catalytic properties of human caspase family members (1999), Cell Death Differ., 6, 362-369.
[Talanian 1997] Talanian, R.V.; Quinlan, C.; Trautz, S.; Hackett, M.C.; Mankovich, J.A.; Banach, D.; Ghayur, T.; Brady, K.D.; Wong, W.W. Substrate specificities of caspase family proteases (1997), J. Biol. Chem., 272, 9677-9682.
[Lee 2000] Lee, D.; Long, S.A.; Adams, J.L.; Chan, G.; et al. Potent and selective nonpeptide inhibitors of caspases 3 and 7 inhibit apoptosis and maintain cell functionality (2000), J. Biol. Chem., 275, 16007-16014.
[Han 2002] Han, B.H.; Xu, D.; Choi, J.; Han, Y.; Xanthoudakis, S.; Roy, S.; Tam, J.; Vaillancourt, J.; Colucci, J.; Siman, R.; Giroux, A.; Robertson, G.S.; Zamboni, R.; Nicholson, D.W.; Holtzman, D.M. Selective, reversible caspase-3 inhibitor is neuroprotective and reveals distinct pathways of cell death after neonatal hypoxic-ischemic brain injury (2002), J. Biol. Chem., 277, 30128-30136.
[Krebs 2000] Krebs, J.F.; Srinivasan, A.; Wong, A.M.; Tomaselli, K.J.; Fritz, L.C.; Wu, J.C. Heavy membrane-associated caspase 3: identification, isolation, and characterization (2000), Biochemistry, 39, 16056-16063.
[Schlegel 1996] Schlegel, J.; Peters, I.; Orrenius, S.; Miller, D.K.; Thornberry, N.A.; Yamin, T.T.; Nicholson, D.W. CPP32/apopain is a key interleukin 1beta converting enzyme-like protease involved in Fas-mediated apoptosis (1996), J. Biol. Chem., 271, 1841-1844.
[Mittl 1997] Mittl, P.R.E.; di Marco, S.; Krebs, J.F.; et al. Structure of recombinant human CPP32 in complex with the tetrapeptide acetyl-Asp-Val-Ala-Asp fluoromethyl ketone (1997), J. Biol. Chem., 272, 6539-6547.
[Sliskovic 2006] Sliskovic, I.; Mutus, B. Reversible inhibition of caspase-3 activity by iron(III): potential role in physiological control of apoptosis (2006), FEBS Lett., 580, 2233-2237.
[Ganesan 2006a] Ganesan, R.; Mittl, P.R.; Jelakovic, S.; Gruetter, M.G. Extended substrate recognition in caspase-3 revealed by high resolution X-ray structure analysis (2006), J. Mol. Biol., 359, 1378-1388.
[Fang 2006] Fang, B.; Boross, P.I.; Tozser, J.; Weber, I.T. Structural and kinetic analysis of caspase-3 reveals role for S5 binding site in substrate recognition (2006), J. Mol. Biol., 360, 654-666.
[Cen 2008] Cen, H.; Mao, F.; Aronchik, I.; Fuentes, R.J.; Firestone, G.L. DEVD-NucView488: a novel class of enzyme substrates for real-time detection of caspase-3 activity in live cells (2008), FASEB J., 22, 2243-2252.
[Fang 2009] Fang, B.; Fu, G.; Agniswamy, J.; Harrison, R.W.; Weber, I.T. Caspase-3 binds diverse P4 residues in peptides as revealed by crystallography and structural modeling (2009), Apoptosis, 14, 741-752.
[Sakai 2008] Sakai, J.; Yoshimori, A.; Nose, Y.; Mizoroki, A.; Okita, N.; Takasawa, R.; Tanuma, S. Structure-based discovery of a novel non-peptidic small molecular inhibitor of caspase-3 (2008), Bioorg. Med. Chem., 16, 4854-4859.
[Podichetty 2009] Podichetty, A.K.; Faust, A.; Kopka, K.; Wagner, S.; Schober, O.; Schaefers, M.; Haufe, G. Fluorinated isatin derivatives. Part 1: synthesis of new N-substituted (S)-5-[1-(2-methoxymethylpyrrolidinyl)sulfonyl]isatins as potent caspase-3 and -7 inhibitors (2009), Bioorg. Med. Chem., 17, 2680-2688.
[Shimmyo 2008] Shimmyo, Y.; Kihara, T.; Akaike, A.; Niidome, T.; Sugimoto, H. Three distinct neuroprotective functions of myricetin against glutamate-induced neuronal cell death: involvement of direct inhibition of caspase-3 (2008), J. Neurosci. Res., 86, 1836-1845.
[Wang 2010a] Wang, Z.; Watt, W.; Brooks, N.A.; Harris, M.S.; Urban, J.; Boatman, D.; McMillan, M.; Kahn, M.; Heinrikson, R.L.; Finzel, B.C.; Wittwer, A.J.; Blinn, J.; Kamtekar, S.; Tomasselli, A.G. Kinetic and structural characterization of caspase-3 and caspase-8 inhibition by a novel class of irreversible inhibitors (2010), Biochim. Biophys. Acta, 1804, 1817-1831.
[Jiang 2011] Jiang, Y.; Hansen, T.V. Isatin 1,2,3-triazoles as potent inhibitors against caspase-3 (2011), Bioorg. Med. Chem. Lett., 21, 1626-1629.
[Chen 2011] Chen, G.; Gao, H.; Tang, J.; Huang, Y.; Chen, Y.; Wang, Y.; Zhao, H.; Lin, H.; Xie, Q.; Hong, K.; Li, J.; Yao, X. Benzamides and quinazolines from a mangrove actinomycetes Streptomyces sp. (No. 061316) and their inhibiting caspase-3 catalytic activity in vitro (2011), Chem. Pharm. Bull., 59, 447-451.
[Lee 2014] Lee, G.H.; Lee, E.J.; Hah, S.S. TAMRA- and Cy5-labeled probe for efficient kinetic characterization of caspase-3 (2014), Anal. Biochem., 446, 22-24.
[Liu 2013] Liu, D.; Tian, Z.; Yan, Z.; Wu, L.; Ma, Y.; Wang, Q.; Liu, W.; Zhou, H.; Yang, C. Design, synthesis and evaluation of 1,2-benzisothiazol-3-one derivatives as potent caspase-3 inhibitors (2013), Bioorg. Med. Chem., 21, 2960-2967.
[Wu 2014] Wu, L.; Lu, M.; Yan, Z.; Tang, X.; Sun, B.; Liu, W.; Zhou, H.; Yang, C. 1,2-benzisothiazol-3-one derivatives as a novel class of small-molecule caspase-3 inhibitors (2014), Bioorg. Med. Chem., 22, 2416-2426.
[Li 2014] Li, Z.; Pan, Y.; Zhong, W.; Zhu, Y.; Zhao, Y.; Li, L.; Liu, W.; Zhou, H.; Yang, C. Synthesis and evaluation of N-acyl-substituted 1,2-benzisothiazol-3-one derivatives as caspase-3 inhibitors (2014), Bioorg. Med. Chem., 22, 6735-6745.
[Vickers 2013] Vickers, C.J.; Gonzalez-Paez, G.E.; Wolan, D.W. Selective detection and inhibition of active caspase-3 in cells with optimized peptides (2013), J. Am. Chem. Soc., 135, 12869-12876.
[Samiulla 2012] Samiulla, D.S.; Naidu, A.; Rao, G.V.; Ramachandra, M. Discovery of indole tetrafluorophenoxymethylketone-based potent novel small molecule inhibitors of caspase-3 (2012), Org. Med. Chem. Lett., 2, 27.
[Tavari 2016] Tavari, M.; Malan, S.; Joubert, J. Design, synthesis, biological evaluation and docking studies of sulfonyl isatin derivatives as monoamine oxidase and caspase-3 inhibitors (2016), MedChemComm, 7, 1628-1639 .
[Perez-Lopez 2016] Perez-Lopez, A.M.; Soria-Gila, M.L.; Marsden, E.R.; Lilienkampf, A.; Bradley, M. Fluorogenic substrates for in situ monitoring of caspase-3 activity in live cells (2016), PLoS ONE, 11, e0153209 .